Lipoteichoic acid biosynthesis in Lactococcus lactis
Subsystem of Koduru2022 - Lactococcus lactis subsp. lactis IL1403 (BioModels MODEL2210190010), a genome-scale metabolic model of Lactococcus lactis. It holds 7 reactions and 11 genes.

1. CDP glycerol glycerophosphotransferase (CGPT), EC 2.7.8.12
   CDPglycerol + Undecaprenyl diphospho N acetylglucosamine N acetylmannosamine → CMP + H + Undecaprenyl diphospho N acetylglucosamine N acetylmannosamine glycerolphosphate  (cytoplasm)
   Genes: COBRAProtein123

2. LTA lump reaction (LTAS1), EC 2.7.8.18
   sn Glycerol 3 phosphate + 15 H2O + 0.015 pgp_LME → 0.015 dag_LME + glycp_16  (cytoplasm)
   Genes: COBRAProtein325

3. 1,2-diacylglycerol 3-glucosyltransferase (LPL specific) (DAGGT1), EC 2.4.1.157
   0.001 dag_LME + UDPglucose ⇌ H + 0.001 mgdag_LME + UDP  (cytoplasm)
   Genes: COBRAProtein157 and COBRAProtein158

4. 1 2 diacylglycerol 3 glucosyltransferase Lactis specific (DAGGT), EC 2.4.1.157
   0.01 1 2 diacylglycerol lactis specific + 2 UDPglucose → 0.01 diglucosyl 1 2 diacylglycerol + 2 H + 2 UDP  (cytoplasm)
   Genes: COBRAProtein157 and COBRAProtein158

5. Lipoteichoic acid synthase LPL specific (LTAS), EC 2.7.8.20
   0.01 diglucosyl 1 2 diacylglycerol + 0.16 Phospatidylglycerol Lactis specific → 0.16 1 2 diacylglycerol lactis specific + 0.01 Lipoteichoic acid n16 Lactis specific  (cytoplasm)
   Genes: COBRAProtein325 and COBRAProtein326 and COBRAProtein327 and COBRAProtein328

6. D Alanine lipoteichoic acid ligase (DALTAL), EC 6.3.2.16
   0.01 Lipoteichoic acid n16 Lactis specific + 6 D-Alanine + 6 ATP → 0.01 Lipoteichoic acid n16 with 038 ala substitutions + 6 ADP + 6 Phosphate  (cytoplasm)
   Genes: COBRAProtein141 and COBRAProtein165 and COBRAProtein140 and COBRAProtein164

7. Galactose lipoteichoic acid ligase (GALTAL)
   0.01 Lipoteichoic acid n16 with 038 ala substitutions + 9.8 UDPgalactose → 0.01 Lipoteichoic acid n16 with 0 38 ala and 062 gal + 9.8 H + 9.8 UDP  (cytoplasm)

Genes: COBRAProtein123, COBRAProtein157, COBRAProtein158, COBRAProtein141, COBRAProtein165, COBRAProtein140, COBRAProtein164, COBRAProtein325, COBRAProtein326, COBRAProtein327, COBRAProtein328